Chorismate biosynthesis in Cereibacter sphaeroides (strain ATCC 17023 / DSM 158 / JCM 6121 / CCUG 31486 / LMG 2827 / NBRC 12203 / NCIMB 8253 / ATH 2.4.1.) (Rhodobacter sphaeroides)

Class: Metabolic intermediate biosynthesis

Sub-pathway: chorismate from D-erythrose 4-phosphate and phosphoenolpyruvate
Step 2 of 7: 3-dehydroquinate synthase, gene aroB (RHOS4_14260), UniProt Q3J2J0, EC 4.2.3.4
  7-phospho-2-dehydro-3-deoxy-D-arabino-heptonate = 3-dehydroquinate + phosphate [RHEA:21968]
  Cofactors: Co(2+), Zn(2+), NAD(+)
  Location: Cytoplasm
  Evidence for the pathway: by sequence model
Step 3 of 7: 3-dehydroquinate dehydratase, gene aroQ (RHOS4_34120), UniProt Q3IWV4, EC 4.2.1.10
  3-dehydroquinate = 3-dehydroshikimate + H2O [RHEA:21096]
  Function: Catalyzes a trans-dehydration via an enolate intermediate.
  Evidence for the pathway: by sequence model
Step 4 of 7: Shikimate dehydrogenase (NADP(+)), gene aroE (RHOS4_28470), UniProt Q3IYG9, EC 1.1.1.25
  shikimate + NADP(+) = 3-dehydroshikimate + NADPH + H(+) [RHEA:17737]
  Function: Involved in the biosynthesis of the chorismate, which leads to the biosynthesis of aromatic amino acids. Catalyzes the reversible NADPH linked reduction of 3-dehydroshikimate (DHSA) to yield shikimate (SA).
  Evidence for the pathway: by sequence model
Step 5 of 7: Shikimate kinase, gene aroK (RHOS4_14270), UniProt Q3J2I9, EC 2.7.1.71
  shikimate + ATP = 3-phosphoshikimate + ADP + H(+) [RHEA:13121]
  Cofactors: Mg(2+)
  Location: Cytoplasm
  Function: Catalyzes the specific phosphorylation of the 3-hydroxyl group of shikimic acid using ATP as a cosubstrate.
  Evidence for the pathway: by sequence model
Step 6 of 7: 3-phosphoshikimate 1-carboxyvinyltransferase, gene aroA (RHOS4_36270), UniProt Q3IW89, EC 2.5.1.19
  3-phosphoshikimate + phosphoenolpyruvate => 5-O-(1-carboxyvinyl)-3-phosphoshikimate + phosphate [RHEA:21256]
  Location: Cytoplasm
  Function: Catalyzes the transfer of the enolpyruvyl moiety of phosphoenolpyruvate (PEP) to the 5-hydroxyl of shikimate-3-phosphate (S3P) to produce enolpyruvyl shikimate-3-phosphate and inorganic phosphate.
  Evidence for the pathway: by sequence model
Step 7 of 7: Chorismate synthase, gene aroC (RHOS4_30010), UniProt Q3IY15, EC 4.2.3.5
  5-O-(1-carboxyvinyl)-3-phosphoshikimate = chorismate + phosphate [RHEA:21020]
  Cofactors: FMNH2
  Function: Catalyzes the anti-1,4-elimination of the C-3 phosphate and the C-6 proR hydrogen from 5-enolpyruvylshikimate-3-phosphate (EPSP) to yield chorismate, which is the branch point compound that serves as the starting substrate for the three terminal pathways of aromatic amino acid biosynthesis. This reaction introduces a second double bond into the aromatic ring system.
  Evidence for the pathway: by sequence model
